Reaction: CO2 + cycloeucalenol + 3 NADP(+) + 4 H2O = 3 O2 + 24-Methylenecycloartanol + 3 NADPH
Not balanced or not checked.
Compounds:
- CO2 (MNXM13; chebi:16526), CO2, charge 0, SMILES O=C=O
- cycloeucalenol (MNXM3001; chebi:16653), C30H50O, charge 0, SMILES C=C(CC[C@@H](C)[C@H]1CC[C@@]2(C)[C@@H]3CC[C@H]4[C@H](C)[C@@H](O)CC[C@@]45C[C@@]35CC[C@]12C)C(C)C
- NADP(+) (MNXM5; chebi:58349), C21H25N7O17P3, charge -3, SMILES NC(=O)C1=CC=C[N+]([C@@H]2O[C@H](COP(=O)([O-])OP(=O)([O-])OC[C@H]3O[C@@H](N4C=NC5=C4N=CN=C5N)[C@H](OP(=O)([O-])[O-])[C@@H]3O)[C@@H](O)[C@H]2O)=C1
- H2O (WATER; mnx:WATER), H2O, charge 0, SMILES [H]O[H]
- O2 (MNXM735438; chebi:15379), O2, charge 0, SMILES O=O
- 24-Methylenecycloartanol (MNXM737017; biggM:menecyart)
- NADPH (MNXM738702; chebi:57783), C21H26N7O17P3, charge -4, SMILES NC(=O)C1=CN([C@@H]2O[C@H](COP(=O)([O-])OP(=O)([O-])OC[C@H]3O[C@@H](N4C=NC5=C4N=CN=C5N)[C@H](OP(=O)([O-])[O-])[C@@H]3O)[C@@H](O)[C@H]2O)C=CC1

The same reaction in each source database:
- BiGG: CO2 CO2 + 4 H2O H2O + 3 Nicotinamide adenine dinucleotide phosphate + Cycloeucalenol = 3 H+ + 3 Nicotinamide adenine dinucleotide phosphate - reduced + 3 O2 O2 + 24-Methylenecycloartanol

Names: Methylenecycloartenol oxidase

Source identifiers: BiGG MCAO_c
MetaNetX MNXR159552
